Participants:
- (4S)-4-(5,5-dimethylcyclohex-1-en-1-yl)cyclohex-1-ene-1-carbaldehyde: CHEBI:141851; formula C15H22O, charge 0; SMILES CC1(C)CCC=C([C@@H]2CC=C(C=O)CC2)C1
- reduced [NADPH--hemoprotein reductase]: GENERIC:11964; reactive part FMNH2 (CHEBI:57618)
- O2 [dioxygen]: CHEBI:15379; formula O2, charge 0; SMILES O=O
- zealexin A1 [zealexin A1(1−)]: CHEBI:141852; formula C15H21O2, charge -1; SMILES CC1(C)CCC=C([C@@H]2CC=C(C(=O)[O-])CC2)C1
- oxidized [NADPH--hemoprotein reductase]: GENERIC:11965; reactive part FMN (CHEBI:58210)
- H2O [water]: CHEBI:15377; formula H2O, charge 0; SMILES O
- 2 x H(+) [hydron]: CHEBI:15378; formula H, charge 1; SMILES [H+]
Reaction SMILES (left to right): [H][C@@]1(C2=CCCC(C)(C)C2)CC=C(C=O)CC1.CC1=C(C)C=C2C(=C1)NC1=C(NC(=O)NC1=O)N2C[C@H](O)[C@H](O)[C@H](O)COP(=O)([O-])[O-].O=O>>[H][C@@]1(C2=CCCC(C)(C)C2)CC=C(C(=O)[O-])CC1.CC1=C(C)C=C2C(=C1)/N=C1/C(=O)[N-]C(=O)N=C1N2C[C@H](O)[C@H](O)[C@H](O)COP(=O)([O-])[O-].[H]O[H].[H+].[H+]
Status: approved, chemically balanced.

Literature: PMID:26471326, PMID:21690302

These participants make up RHEA:57556: (4S)-4-(5,5-dimethylcyclohex-1-en-1-yl)cyclohex-1-ene-1-carbaldehyde + reduced [NADPH--hemoprotein reductase] + O2 = zealexin A1 + oxidized [NADPH--hemoprotein reductase] + H2O + 2 H(+)
Cross-references: MetaCyc RXN-12605
Comment: RHEA:57556 part-of RHEA:57544
